Organism: Bifidobacterium longum subsp. infantis (strain ATCC 15697 / DSM 20088 / JCM 1222 / NCTC 11817 / S12)

Sub-pathway: L-isoleucine from 2-oxobutanoate
Step 3 of 4: Dihydroxy-acid dehydratase, gene ilvD (Blon_2134), UniProt B7GUP9, EC 4.2.1.9
  (2R)-2,3-dihydroxy-3-methylbutanoate => 3-methyl-2-oxobutanoate + H2O [RHEA:24809]
  (2R,3R)-2,3-dihydroxy-3-methylpentanoate => (S)-3-methyl-2-oxopentanoate + H2O [RHEA:27694]
  Cofactors: [2Fe-2S] cluster, Mg(2+)
  Evidence for the pathway: by sequence model

Pathway: L-isoleucine biosynthesis (amino-acid biosynthesis) in Bifidobacterium longum subsp. infantis (strain ATCC 15697 / DSM 20088 / JCM 1222 / NCTC 11817 / S12).
